Curated chemical-gene interactions, Comparative Toxicogenomics Database
Organism: Platichthys flesus

Interactions in context:
- [Zinc co-treated with Copper co-treated with the compound co-treated with Chromium co-treated with Polychlorinated Biphenyls co-treated with DDT] affects the activity of CAT protein (PMID 15642630)
- [Zinc co-treated with Copper co-treated with the compound co-treated with Chromium co-treated with Polychlorinated Biphenyls co-treated with DDT] affects the activity of SOD1 protein (PMID 15642630)
- [Zinc co-treated with Copper co-treated with the compound co-treated with Chromium co-treated with Polychlorinated Biphenyls co-treated with DDT] affects the activity of SOD2 protein (PMID 15642630)

Compound: Lead (MeSH D007854)
